Thiourea
Danio rerio, Comparative Toxicogenomics Database, MeSH D013890

Thiourea results in decreased expression of mRNA:
- acta2, anxa5b, bmp4, BMPR1, BMPR2, pcna, shha, SMAD4, smad5, snai3 (PMID 38888127)

Thiourea results in decreased expression of protein:
- bmp4, pcna, shha (PMID 38888127)

Thiourea results in increased cleavage of protein:
- casp3a (PMID 38888127)

Thiourea results in increased expression of mRNA:
- casp3a (PMID 38888127)

Effects on cell and tissue processes:
- Thiourea affects swim bladder development, in Air Sacs (PMID 38888127)
- Thiourea affects swimming behavior, in Brain, Body Regions (PMID 38888127)
